7,8-dihydroneopterin triphosphate biosynthesis in Listeria monocytogenes serovar 1/2a (strain ATCC BAA-679 / EGD-e)

Class: Cofactor biosynthesis

Sub-pathway: 7,8-dihydroneopterin triphosphate from GTP
Step 1 of 1: GTP cyclohydrolase 1, gene folE (lmo1933), UniProt Q8Y5X1, EC 3.5.4.16
  GTP + H2O = 7,8-dihydroneopterin 3'-triphosphate + formate + H(+) [RHEA:17473]
  Evidence for the pathway: by sequence model
